Blasticidin S
KEGG compound C02010

## Properties
* Formula: C17H26N8O5
* Exact mass: 422.2026
* Mol weight: 422.44

## Reactions
* Blasticidin S + H2O <=> Deaminohydroxyblasticidin S + Ammonia (R03800, EC 3.5.4.23)

## Classification
* Pesticides > Pesticides > Fungicides > Antibiotic fungicides

## Cross-references
* CAS: 2079-00-7
* PubChem: 5106
* ChEBI: 15353 182497
* KNApSAcK: C00016063 C00027948
* PDB-CCD: BLS[PDBj]
* J-GLOBAL: J9.250I
